Reaction: uridine [side 1] = uridine [side 2]
Mass and charge balanced. Transport between compartments.
Compounds:
- uridine (MNXM1103104; chebi:16704), C9H12N2O6, charge 0, SMILES O=C1C=CN([C@@H]2O[C@H](CO)[C@@H](O)[C@H]2O)C(=O)N1

The same reaction in each source database:
- BiGG: Uridine [model boundary] = Uridine [extracellular]
- BiGG: Uridine [cytosol] = Uridine [extracellular]
- BiGG: Uridine [periplasm] = Uridine [extracellular]
- BiGG: Uridine [cytosol] = Uridine [lysosome]
- BiGG: Uridine [mitochondrion] = Uridine [cytosol]
- BiGG: Uridine [nucleus] = Uridine [cytosol]
- Rhea: uridine(out) = uridine(in)
- SABIO-RK: Uridine [inside] <=> Uridine [outside]
- ModelSEED: Uridine [inside] = Uridine [outside]
- ModelSEED: Uridine [outside] = Uridine [inside]
- VMH: Uridine [extracellular] => Uridine [cytosol]
- VMH: Uridine [extracellular] => Uridine [periplasm]
- VMH: Uridine [lysosome] => Uridine [cytosol]
- VMH: Uridine [cytosol] => Uridine [mitochondrion]
- VMH: Uridine [cytosol] => Uridine [nucleus]

Names: Uridine exchange; Uridine facilated transport in cytosol; Uridine transport via diffusion (extracellular to periplasm); Uridine facilated transport from lysosome; Uridine facilated transport in mitochondria; Uridine transport in nucleus; uridine transport via diffusion (extracellular to periplasm); EX_uri_e; URItex; uridine transport via diffusion; TRANS-RXNAVI-26458.ce.brachyexp.URIDINE_URIDINE; TR_met1177_c_p

Source identifiers: BiGG EX_uri_e, BiGG URIt, BiGG URItex, BiGG Uritl, BiGG Uritm, BiGG Uritn, Rhea 71519, SABIO-RK 14416, ModelSEED rxn09372, ModelSEED rxn10987, ModelSEED rxn33021, VMH URIt, VMH URItex, VMH Uritl, VMH Uritm, VMH Uritn
MetaNetX MNXR188990
